MNXR99506: Iron (Fe+2) transport out via proton antiport (periplasm)

Reaction: PMF [side 1] + Fe(2+) [side 2] = PMF [side 2] + Fe(2+) [side 1]
Mass and charge balanced. Transport between compartments.

The same reaction in each source database:
- BiGG FE2t3pp (Iron (Fe+2) transport out via proton antiport (periplasm)): H+ [cytosol] + Fe2+ mitochondria [periplasm] = Fe2+ mitochondria [cytosol] + H+ [periplasm]
- MetaCyc RXN0-6 (Fe2+:proton antiport): H+ [outside] + Fe2+ [inside] <=> H+ [inside] + Fe2+ [outside]
- Rhea 29439: Fe(2+)(in) + H(+)(out) = Fe(2+)(out) + H(+)(in)
- ModelSEED rxn08474 (RXN0-6.cp; Fe2+:proton antiport; iron (Fe+2) transport out via proton antiport): H+ [outside] + Fe+2 [inside] = H+ [inside] + Fe+2 [outside]
- ModelSEED rxn29259 (TRANS-RXNBWI-115525.ce.maizeexp.FE+2_FE+2; Fe2+:proton antiport; RXN0-6.cp; iron (Fe+2) transport out via proton antiport): H+ [inside] + Fe+2 [outside] = H+ [outside] + Fe+2 [inside]
